# Adaptor complexes large subunit
Organism: Homo sapiens
Source: UniProt family, family

Members (11):
- AP1B1, AP1G1, AP1G2, AP2A1, AP2A2, AP2B1, AP3B1, AP3B2, AP3D1, AP4B1, AP4E1